Adenylyl-glutamine-synthases (cpd22313) in ModelSEED biochemistry

MetaCyc Adenylyl-glutamine-synthases

Formed in:
- ATP + Glutamine-synthases <=> PPi + Adenylyl-glutamine-synthases (rxn19873, EC 2.7.7.42)
Consumed in:
- H2O + Adenylyl-glutamine-synthases <=> AMP + Glutamine-synthases (rxn17863, EC 3.1.4.15)
- Phosphate + Adenylyl-glutamine-synthases <=> ADP + Glutamine-synthases (rxn19875)